# ADRA1B-EIF3F complex

Organism: Homo sapiens
Source: CORUM
Cell line: A549 cells, HepG2 cells, Ramos cells
Purification: coimmunoprecipitation; western blot
Reference: PMID 26497985

In native conditions, eIF3f physically interacts with the alpha 1B-adrenergic receptor, a plasma membrane protein considered as a proto-oncogene, and involved in vasoconstriction and cell proliferation. The complex formed by eIF3f and alpha 1B-ADR was found in human and mouse cell lines. Upon catecholamine stimulation, eIF3f promotes adrenoceptor activity in vitro, independently of the eIF3f proline- and alanine-rich N-terminal region (PMID: 26497985).

Subunits (2):
- ADRA1B (adrenoceptor alpha 1B): Alpha-1B adrenergic receptor
- EIF3F (eukaryotic translation initiation factor 3 subunit F): Eukaryotic translation initiation factor 3 subunit F

Functions: G protein-coupled receptor signaling pathway; regulation of blood pressure; cell population proliferation; vasoconstriction; adrenergic receptor signaling pathway
